MNXR136383: CDP-diacylglycerol-synthetase--C190--C190

Reaction: CTP (MNXM1103718) + 1,2-sn-glycerol 3-phosphate (MNXM5402) = diphosphate (MNXM11) + Cdp diacylglycerol (C19:0, C19:0) (MNXM4506)
Not balanced or not checked.

The same reaction in each source database:
- ModelSEED rxn10675 (CDP-diacylglycerol-synthetase--C190--C190; CDP-diacylglycerol synthetase (C19:0, C19:0); DASYN190190): CTP + H+ + 1,2-sn-glycerol 3-phosphate = PPi + cdp diacylglycerol (C19:0, C19:0)
